Reaction: CMP (MNXM1103302) + a ganglioside GQ1balpha (d18:1(4E)) (MNXM147031) = CMP-N-acetyl-beta-neuraminate (MNXM1103953) + GT1b (MNXM732823)
Not balanced or not checked.

The same reaction in each source database:
- BiGG: H+ + CMP C9H12N3O8P + GQ1balpha = CMP-N-acetylneuraminate + GT1b

Names: Sialytransferase 7 ((alpha-N-acetylneuraminyl 2,3-betagalactosyl-1,3)-N-acetyl galactosaminide alpha-2,6-sialytransferase) F

Source identifiers: BiGG ST6GALNAC62_cho
MetaNetX MNXR146481
